The arcuate nucleus mediates GLP-1 receptor agonist liraglutide-dependent weight loss
The arcuate nucleus mediates GLP-1 receptor agonist liraglutide-dependent weight loss. Anna Secher, et al. J Clin Invest. 2014 Oct 1;124(10):4473-4488. PMC4215190, F7

Summary diagram demonstrating the suggested regulatory pathway of GLP-1 on ARC NPY and POMC neurons. GLP-1 stimulates POMC neurons directly through the GLP-1R and is suggested to indirectly inhibit ARC-NPY neurons through an local inhibitory GABA neuron.

Candidate Homo sapiens genes, from OCR of the figure and alias matching: GLP1R, NPY, POMC
